MNXR156689: Exchange of ArgCysSer

Reaction: Arginyl-Cystinyl-Serine (MNXM744624) [side 1] = Arginyl-Cystinyl-Serine (MNXM744624) [side 2]
Mass and charge balanced. Transport between compartments.

The same reaction in each source database:
- BiGG EX_argcysser_e (Exchange of ArgCysSer): Arginyl-Cystinyl-Serine [model boundary] = Arginyl-Cystinyl-Serine [extracellular]
